Target: LIG1
Organism: Homo sapiens
Identifier: P18858
Protein name: DNA ligase 1

Regulation collected from pathway and interaction resources:
CSNK2A1 (Casein kinase II subunit alpha) activates LIG1 [HPRD, HPRD-phos, PhosphoNetworks, PhosphoPoint, PhosphoSite, SIGNOR, Wang, iPTMnet, phosphoELM; PMID 10523317, 15302935, 17693683, 18452278, 18669648, 18767875, 19413330, 19415658, 19651622, 19664994, 19664995, 20058876, 20068231, 20230923, 17081983, 12851383, 19223468, 22952233]
CSNK2A2 (Casein kinase II subunit alpha') acts on LIG1 [HPRD, PhosphoNetworks, PhosphoPoint, PhosphoSite, phosphoELM; PMID 10523317, 15302935, 17081983]
CDK2 (Cyclin-dependent kinase 2) activates LIG1 [DIP, HPRD, PhosphoPoint, PhosphoSite, SIGNOR, iPTMnet, phosphoELM; PMID 10930425, 12851383]
TOP1 (DNA topoisomerase 1) inhibits (majority of sources) or activates LIG1 [SPIKE; PMID 13679147, 14699148]
CDK1 (Cyclin-dependent kinase 1) activates LIG1 [HPRD, PhosphoSite, SIGNOR, iPTMnet, phosphoELM; PMID 12851383]
FEN1 (Flap endonuclease 1) activates LIG1 [HINT, KEGG-MEDICUS; PMID 36539424]
Signalling regulators without a cited paper, each activates LIG1: BUB1, CDK4, CDK5, CDK6, CHEK2, DYRK3, WEE1 [PhosphoNetworks, Wang]; PAK1, RPA3 [Wang]; POLD1+POLD2+POLD3+POLD4, POLE+POLE2+POLE3+POLE4, POLH, POLK [KEGG-MEDICUS]
Signalling regulators without a cited paper, each acts on LIG1: CHEK1 [HPRD, PhosphoSite, iPTMnet, phosphoELM]
Transcription factors without a cited paper, each regulates transcription of LIG1: TP53 [IntAct, RegNetwork, TRED, DoRothEA confidence A]
Small molecules without a cited paper, each acts on LIG1: 5460769 [CancerDrugsDB]
Phosphorylation at Ser51 by CDK2 [HPRD, PhosphoSite, SIGNOR, phosphoELM; PMID 12851383]
Phosphorylation at Ser66 by CSNK2A1 [HPRD, KEA, PhosphoNetworks, PhosphoSite, SIGNOR, phosphoELM; PMID 10523317, 15302935, 17693683, 18452278, 18669648, 18767875, 19413330, 19415658, 19651622, 19664994, 19664995, 20058876, 20068231, 20230923, 17081983, 12851383]; CSNK2A2 [HPRD, KEA, PhosphoNetworks, PhosphoSite, phosphoELM; PMID 10523317, 15302935, 17081983]
Phosphorylation at Ser76 by CDK2 [HPRD, PhosphoSite, SIGNOR, phosphoELM; PMID 12851383]; CDK1 [HPRD, PhosphoSite, SIGNOR, phosphoELM; PMID 12851383]; CHEK1 [HPRD, PhosphoSite, phosphoELM]
Phosphorylation at Ser91 by CDK2 [PhosphoSite, SIGNOR; PMID 12851383]
Phosphorylation at Thr195 by CDK2 [HPRD, PhosphoSite, phosphoELM]
Phosphorylation at Thr197 by CDK2 [HPRD, PhosphoSite, phosphoELM]
Phosphorylation at Thr233 by CDK2 [HPRD, PhosphoSite, phosphoELM]
Binding partners, no direction known: INPP1 [HPRD, SPIKE; PMID 16169070]; TUBB3 [HPRD, SPIKE; PMID 16169070, 17145710]

Intercellular roles and location: intracellular